Compound: cis-2-Carboxycyclohexyl-acetic acid
KEGG compound C14112

Properties:
- Formula: C9H14O4
- Exact mass: 186.0892
- Mol weight: 186.20

Reactions:
- 5,6,7,8-Tetrahydro-2-naphthoic acid <=> cis-2-Carboxycyclohexyl-acetic acid (R06900)

Pathways:
- Naphthalene degradation (map00626)
- Microbial metabolism in diverse environments (map01120)

Cross-references:
- CAS: 14715-37-8
- PubChem: 854348
- NIKKAJI: J1.713.279B
